SBML model, repository matthiaskoenig/sbmlutils: Dextormethorphan (DEX) body model

Dextormethorphan (DEX) body model
The content of this model has been carefully created in a manual research effort. This file has been created by Matthias König using sbmlutils. For questions contact [e-mail removed].
Copyright © 2021 Matthias König.
This work is licensed under a Creative Commons Attribution 4.0 International License.
Redistribution and use of any part of this model, with or without modification, are permitted provided that the following conditions are met:
Redistributions of this SBML file must retain the above copyright notice, this list of conditions and the following disclaimer.
Redistributions in a different form must reproduce the above copyright notice, this list of conditions and the following disclaimer in the documentation and/or other materials provided with the distribution.

Compartments: rest of body (size 1) FMA:62955, NCIT:C14250; gut (size 1) FMA:45615, BTO:0000545; kidney (size 1) FMA:7203, BTO:0000671; liver (size 1) FMA:7197, BTO:0000759; lung (size 1) FMA:7195, BTO:0000763; spleen (size 1) FMA:7196, NCIT:C12432; pancreas (size 1) FMA:7198, NCIT:C12393; venous blood (size 1) BTO:0000131, NCIT:C13356; arterial blood (size 1) BTO:0000131, NCIT:C13356; urine (size 1) FMA:12274, NCIT:C13283; feces (size 1) FMA:64183, NCIT:C13234; portal plasma (size 1) BTO:0000131, NCIT:C13356; hepatic venous plasma (size 1) BTO:0000131, NCIT:C13356; gu tissue (size 1) FMA:45732, NCIT:C74601; gu plasma (size 1) NCIT:C13356, BTO:0000131; ki tissue (size 1) FMA:45732, NCIT:C74601; ki plasma (size 1) NCIT:C13356, BTO:0000131; li tissue (size 1) FMA:45732, NCIT:C74601; li plasma (size 1) NCIT:C13356, BTO:0000131; lu tissue (size 1) FMA:45732, NCIT:C74601; lu plasma (size 1) NCIT:C13356, BTO:0000131; pa tissue (size 1) FMA:45732, NCIT:C74601; pa plasma (size 1) NCIT:C13356, BTO:0000131; sp tissue (size 1) FMA:45732, NCIT:C74601; sp plasma (size 1) NCIT:C13356, BTO:0000131; re tissue (size 1) FMA:45732, NCIT:C74601; re plasma (size 1) NCIT:C13356, BTO:0000131

Species
- dextormethorphan (gut) [gu plasma]: symbol Cgu_plasma_dex; initial 0; CHEBI:4470; NCIT:C62022
- dextormethorphan (kidney): symbol Cki_plasma_dex; in ki plasma; initial 0; CHEBI:4470; NCIT:C62022
- dextormethorphan (liver): symbol Cli_plasma_dex; in li plasma; initial 0; CHEBI:4470; NCIT:C62022
- dextormethorphan (lung): symbol Clu_plasma_dex; in lu plasma; initial 0; CHEBI:4470; NCIT:C62022
- dextormethorphan (pancreas): symbol Cpa_plasma_dex; in pa plasma; initial 0; CHEBI:4470; NCIT:C62022
- dextormethorphan (spleen): symbol Csp_plasma_dex; in sp plasma; initial 0; CHEBI:4470; NCIT:C62022
- dextormethorphan (rest): symbol Cre_plasma_dex; in re plasma; initial 0; CHEBI:4470; NCIT:C62022
- dextormethorphan (arterial blood): symbol Car_dex; in arterial blood; initial 0; CHEBI:4470; NCIT:C62022
- dextormethorphan (venous blood): symbol Cve_dex; in venous blood; initial 0; CHEBI:4470; NCIT:C62022
- dextormethorphan (portal vein): symbol Cpo_dex; in portal plasma; initial 0; CHEBI:4470; NCIT:C62022
- dextormethorphan (hepatic vein): symbol Chv_dex; in hepatic venous plasma; initial 0; CHEBI:4470; NCIT:C62022
- dextormethorphan (urine): symbol Aurine_dex; in urine; initial 0; CHEBI:4470; NCIT:C62022
- dextormethorphan (feces): symbol Afeces_dex; in feces; initial 0; CHEBI:4470; NCIT:C62022
- dextorphan (gut): symbol Cgu_plasma_dor; in gu plasma; initial 0; CHEBI:29133; NCIT:C171857
- dextorphan (kidney): symbol Cki_plasma_dor; in ki plasma; initial 0; CHEBI:29133; NCIT:C171857
- dextorphan (liver): symbol Cli_plasma_dor; in li plasma; initial 0; CHEBI:29133; NCIT:C171857
- dextorphan (lung): symbol Clu_plasma_dor; in lu plasma; initial 0; CHEBI:29133; NCIT:C171857
- dextorphan (pancreas): symbol Cpa_plasma_dor; in pa plasma; initial 0; CHEBI:29133; NCIT:C171857
- dextorphan (spleen): symbol Csp_plasma_dor; in sp plasma; initial 0; CHEBI:29133; NCIT:C171857
- dextorphan (rest): symbol Cre_plasma_dor; in re plasma; initial 0; CHEBI:29133; NCIT:C171857
- dextorphan (arterial blood): symbol Car_dor; in arterial blood; initial 0; CHEBI:29133; NCIT:C171857
- dextorphan (venous blood): symbol Cve_dor; in venous blood; initial 0; CHEBI:29133; NCIT:C171857
- dextorphan (portal vein): symbol Cpo_dor; in portal plasma; initial 0; CHEBI:29133; NCIT:C171857
- dextorphan (hepatic vein): symbol Chv_dor; in hepatic venous plasma; initial 0; CHEBI:29133; NCIT:C171857
- dextorphan (urine): symbol Aurine_dor; in urine; initial 0; CHEBI:29133; NCIT:C171857
- dextormethorphan (gut) [gut]: symbol Cgu_tissue_dex; initial 0

Reactions
1. iv dextormethorphan: (nothing) => dextormethorphan (venous blood)
   rate = Ki_dex * IVDOSE_dex / Mr_dex
   NCIT:C38276
2. absorption dextormethorphan: (nothing) => dextormethorphan (gut) [gut]
   rate = Ka_abs_dex / 60 * GUTDOSE_dex / Mr_dex
3. excretion dextormethorphan: (nothing) => dextormethorphan (feces)
   rate = (1 - F_dex) * dissolution_dex
4. inflow gut dextormethorphan: dextormethorphan (arterial blood) => dextormethorphan (gut) [gu plasma]
   rate = Qgu * Car_dex
5. outflow gut dextormethorphan: dextormethorphan (gut) [gu plasma] => dextormethorphan (portal vein)
   rate = Qgu * Cgu_plasma_dex * BP_dex
6. inflow kidney dextormethorphan: dextormethorphan (arterial blood) => dextormethorphan (kidney)
   rate = Qki * Car_dex
7. outflow kidney dextormethorphan: dextormethorphan (kidney) => dextormethorphan (venous blood)
   rate = Qki * Cki_plasma_dex * BP_dex
8. inflow liver dextormethorphan: dextormethorphan (arterial blood) => dextormethorphan (liver)
   rate = Qha * Car_dex
9. outflow po dextormethorphan: dextormethorphan (portal vein) => dextormethorphan (liver)
   rate = Qpo * Cpo_dex * BP_dex
10. outflow liver dextormethorphan: dextormethorphan (liver) => dextormethorphan (hepatic vein)
   rate = Qh * Cli_plasma_dex * BP_dex
11. outflow hepatic vein dextormethorphan: dextormethorphan (hepatic vein) => dextormethorphan (venous blood)
   rate = Qh * Chv_dex * BP_dex
12. inflow lung dextormethorphan: dextormethorphan (venous blood) => dextormethorphan (lung)
   rate = Qlu * Cve_dex
13. outflow lung dextormethorphan: dextormethorphan (lung) => dextormethorphan (arterial blood)
   rate = Qlu * Clu_plasma_dex * BP_dex
14. inflow pancreas dextormethorphan: dextormethorphan (arterial blood) => dextormethorphan (pancreas)
   rate = Qpa * Car_dex
15. outflow pancreas dextormethorphan: dextormethorphan (pancreas) => dextormethorphan (portal vein)
   rate = Qpa * Cpa_plasma_dex * BP_dex
16. inflow spleen dextormethorphan: dextormethorphan (arterial blood) => dextormethorphan (spleen)
   rate = Qsp * Car_dex
17. outflow spleen dextormethorphan: dextormethorphan (spleen) => dextormethorphan (portal vein)
   rate = Qsp * Csp_plasma_dex * BP_dex
18. inflow rest dextormethorphan: dextormethorphan (arterial blood) => dextormethorphan (rest)
   rate = Qre * Car_dex
19. outflow rest dextormethorphan: dextormethorphan (rest) => dextormethorphan (venous blood)
   rate = Qre * Cre_plasma_dex * BP_dex
20. inflow gut dextorphan: dextorphan (arterial blood) => dextorphan (gut)
   rate = Qgu * Car_dor
21. outflow gut dextorphan: dextorphan (gut) => dextorphan (portal vein)
   rate = Qgu * Cgu_plasma_dor * BP_dor
22. inflow kidney dextorphan: dextorphan (arterial blood) => dextorphan (kidney)
   rate = Qki * Car_dor
23. outflow kidney dextorphan: dextorphan (kidney) => dextorphan (venous blood)
   rate = Qki * Cki_plasma_dor * BP_dor
24. inflow liver dextorphan: dextorphan (arterial blood) => dextorphan (liver)
   rate = Qha * Car_dor
25. outflow po dextorphan: dextorphan (portal vein) => dextorphan (liver)
   rate = Qpo * Cpo_dor * BP_dor
26. outflow liver dextorphan: dextorphan (liver) => dextorphan (hepatic vein)
   rate = Qh * Cli_plasma_dor * BP_dor
27. outflow hepatic vein dextorphan: dextorphan (hepatic vein) => dextorphan (venous blood)
   rate = Qh * Chv_dor * BP_dor
28. inflow lung dextorphan: dextorphan (venous blood) => dextorphan (lung)
   rate = Qlu * Cve_dor
29. outflow lung dextorphan: dextorphan (lung) => dextorphan (arterial blood)
   rate = Qlu * Clu_plasma_dor * BP_dor
30. inflow pancreas dextorphan: dextorphan (arterial blood) => dextorphan (pancreas)
   rate = Qpa * Car_dor
31. outflow pancreas dextorphan: dextorphan (pancreas) => dextorphan (portal vein)
   rate = Qpa * Cpa_plasma_dor * BP_dor
32. inflow spleen dextorphan: dextorphan (arterial blood) => dextorphan (spleen)
   rate = Qsp * Car_dor
33. outflow spleen dextorphan: dextorphan (spleen) => dextorphan (portal vein)
   rate = Qsp * Csp_plasma_dor * BP_dor
34. inflow rest dextorphan: dextorphan (arterial blood) => dextorphan (rest)
   rate = Qre * Car_dor
35. outflow rest dextorphan: dextorphan (rest) => dextorphan (venous blood)
   rate = Qre * Cre_plasma_dor * BP_dor

Rules and equations
- dex_dor_plasma = Cve_dex / Cve_dor
- dex_dor_urine = Aurine_dex / Aurine_dor
- FVre = 1 - (FVgu + FVki + FVli + FVlu + FVsp + FVpa + FVve + FVar)
- FQre = 1 - (FQki + FQh)
- BSA = 0.024265 * (BW / 1)^0.5378 * (HEIGHT / 1)^0.3964
- CO = BW * COBW + (HR - HRrest) * COHRI / 60
- QC = CO / 1000 * 60
- Vgu = BW * FVgu
- Vki = BW * FVki
- Vli = BW * FVli
- Vlu = BW * FVlu
- Vsp = BW * FVsp
- Vpa = BW * FVpa
- Vre = BW * FVre
- Vve = BW * FVve - FVve / (FVar + FVve) * BW * Fblood * (1 - FVve - FVar)
- Var = BW * FVar - FVar / (FVar + FVve) * BW * Fblood * (1 - FVve - FVar)
- Vpo = (1 - HCT) * (BW * FVpo - FVpo / (FVar + FVve + FVpo + FVhv) * BW * Fblood * (1 - (FVar + FVve + FVpo + FVhv)))
- Vhv = (1 - HCT) * (BW * FVhv - FVhv / (FVar + FVve + FVpo + FVhv) * BW * Fblood * (1 - (FVar + FVve + FVpo + FVhv)))
- Qgu = QC * FQgu
- Qki = QC * FQki
- Qh = QC * FQh
- Qha = Qh - Qgu - Qsp - Qpa
- Qlu = QC * FQlu
- Qsp = QC * FQsp
- Qpa = QC * FQpa
- Qre = QC * FQre
- Qpo = Qsp + Qpa + Qgu
- Vgu_tissue = Vgu * (1 - Fblood)
- Vgu_plasma = Vgu * Fblood * (1 - HCT)
- Vki_tissue = Vki * (1 - Fblood)
- Vki_plasma = Vki * Fblood * (1 - HCT)
- Vli_tissue = Vli * (1 - Fblood)
- Vli_plasma = Vli * Fblood * (1 - HCT)
- Vlu_tissue = Vlu * (1 - Fblood)
- Vlu_plasma = Vlu * Fblood * (1 - HCT)
- Vpa_tissue = Vpa * (1 - Fblood)
- Vpa_plasma = Vpa * Fblood * (1 - HCT)
- Vsp_tissue = Vsp * (1 - Fblood)
- Vsp_plasma = Vsp * Fblood * (1 - HCT)
- Vre_tissue = Vre * (1 - Fblood)
- Vre_plasma = Vre * Fblood * (1 - HCT)
- Ki_dex = 0.693 / ti_dex * 60
- Agu_plasma_dex = Cgu_plasma_dex * Vgu_plasma
- Cgu_free_dex = Cgu_plasma_dex * fup_dex
- Xgu_plasma_dex = Agu_plasma_dex * Mr_dex
- Mgu_plasma_dex = Agu_plasma_dex / Vgu_plasma * Mr_dex
- Aki_plasma_dex = Cki_plasma_dex * Vki_plasma
- Cki_free_dex = Cki_plasma_dex * fup_dex
- Xki_plasma_dex = Aki_plasma_dex * Mr_dex
- Mki_plasma_dex = Aki_plasma_dex / Vki_plasma * Mr_dex
- Ali_plasma_dex = Cli_plasma_dex * Vli_plasma
- Cli_free_dex = Cli_plasma_dex * fup_dex
- Xli_plasma_dex = Ali_plasma_dex * Mr_dex
- Mli_plasma_dex = Ali_plasma_dex / Vli_plasma * Mr_dex
- Alu_plasma_dex = Clu_plasma_dex * Vlu_plasma
- Clu_free_dex = Clu_plasma_dex * fup_dex
- Xlu_plasma_dex = Alu_plasma_dex * Mr_dex
- Mlu_plasma_dex = Alu_plasma_dex / Vlu_plasma * Mr_dex
- Apa_plasma_dex = Cpa_plasma_dex * Vpa_plasma
- Cpa_free_dex = Cpa_plasma_dex * fup_dex
- Xpa_plasma_dex = Apa_plasma_dex * Mr_dex
- Mpa_plasma_dex = Apa_plasma_dex / Vpa_plasma * Mr_dex
- Asp_plasma_dex = Csp_plasma_dex * Vsp_plasma
- Csp_free_dex = Csp_plasma_dex * fup_dex
- Xsp_plasma_dex = Asp_plasma_dex * Mr_dex
- Msp_plasma_dex = Asp_plasma_dex / Vsp_plasma * Mr_dex
- Are_plasma_dex = Cre_plasma_dex * Vre_plasma
- Cre_free_dex = Cre_plasma_dex * fup_dex
- Xre_plasma_dex = Are_plasma_dex * Mr_dex
- Mre_plasma_dex = Are_plasma_dex / Vre_plasma * Mr_dex
- Aar_dex = Car_dex * Var
- Xar_dex = Aar_dex * Mr_dex
- Mar_dex = Aar_dex / Var * Mr_dex
- Ave_dex = Cve_dex * Vve
- Xve_dex = Ave_dex * Mr_dex
- Mve_dex = Ave_dex / Vve * Mr_dex
- Apo_dex = Cpo_dex * Vpo
- Xpo_dex = Apo_dex * Mr_dex
- Mpo_dex = Apo_dex / Vpo * Mr_dex
- Ahv_dex = Chv_dex * Vhv
- Xhv_dex = Ahv_dex * Mr_dex
- Mhv_dex = Ahv_dex / Vhv * Mr_dex
- Xurine_dex = Aurine_dex * Mr_dex
- Xfeces_dex = Afeces_dex * Mr_dex
- Agu_plasma_dor = Cgu_plasma_dor * Vgu_plasma
- Cgu_free_dor = Cgu_plasma_dor * fup_dor
- Xgu_plasma_dor = Agu_plasma_dor * Mr_dor
- Mgu_plasma_dor = Agu_plasma_dor / Vgu_plasma * Mr_dor
- Aki_plasma_dor = Cki_plasma_dor * Vki_plasma
- Cki_free_dor = Cki_plasma_dor * fup_dor
- Xki_plasma_dor = Aki_plasma_dor * Mr_dor
- Mki_plasma_dor = Aki_plasma_dor / Vki_plasma * Mr_dor
- Ali_plasma_dor = Cli_plasma_dor * Vli_plasma
- Cli_free_dor = Cli_plasma_dor * fup_dor
- Xli_plasma_dor = Ali_plasma_dor * Mr_dor
- Mli_plasma_dor = Ali_plasma_dor / Vli_plasma * Mr_dor
- Alu_plasma_dor = Clu_plasma_dor * Vlu_plasma
- Clu_free_dor = Clu_plasma_dor * fup_dor
- Xlu_plasma_dor = Alu_plasma_dor * Mr_dor
- Mlu_plasma_dor = Alu_plasma_dor / Vlu_plasma * Mr_dor
- Apa_plasma_dor = Cpa_plasma_dor * Vpa_plasma
- Cpa_free_dor = Cpa_plasma_dor * fup_dor
- Xpa_plasma_dor = Apa_plasma_dor * Mr_dor
- Mpa_plasma_dor = Apa_plasma_dor / Vpa_plasma * Mr_dor
- Asp_plasma_dor = Csp_plasma_dor * Vsp_plasma
- Csp_free_dor = Csp_plasma_dor * fup_dor
- Xsp_plasma_dor = Asp_plasma_dor * Mr_dor
- Msp_plasma_dor = Asp_plasma_dor / Vsp_plasma * Mr_dor
- Are_plasma_dor = Cre_plasma_dor * Vre_plasma
- Cre_free_dor = Cre_plasma_dor * fup_dor
- Xre_plasma_dor = Are_plasma_dor * Mr_dor
- Mre_plasma_dor = Are_plasma_dor / Vre_plasma * Mr_dor
- Aar_dor = Car_dor * Var
- Xar_dor = Aar_dor * Mr_dor
- Mar_dor = Aar_dor / Var * Mr_dor
- Ave_dor = Cve_dor * Vve
- Xve_dor = Ave_dor * Mr_dor
- Mve_dor = Ave_dor / Vve * Mr_dor
- Apo_dor = Cpo_dor * Vpo
- Xpo_dor = Apo_dor * Mr_dor
- Mpo_dor = Apo_dor / Vpo * Mr_dor
- Ahv_dor = Chv_dor * Vhv
- Xhv_dor = Ahv_dor * Mr_dor
- Mhv_dor = Ahv_dor / Vhv * Mr_dor
- Xurine_dor = Aurine_dor * Mr_dor
- dissolution_dex = Ka_dis_dex / 60 * PODOSE_dex / Mr_dex
- d(PODOSE_dex)/dt = (-dissolution_dex) * Mr_dex
- d(GUTDOSE_dex)/dt = F_dex * dissolution_dex * Mr_dex - absorption_dex * Mr_dex
- d(IVDOSE_dex)/dt = (-iv_dex) * Mr_dex + Ri_dex
- d(cum_dose_dex)/dt = Ri_dex

Parameters
BW (body weight [kg]) = 75 kg; HEIGHT (height [cm]) = 170 cm; HR (heart rate [1/min]) = 70 1/min; HRrest (heart rate [1/min]) = 70 1/min; COBW (cardiac output per bodyweight [ml/s/kg]) = 1.548 ml/s/kg; COHRI (increase of cardiac output per heartbeat [ml/min*min]) = 150 ml; Fblood (blood fraction of organ volume) = 0.02; HCT (hematocrit) = 0.51; FVgu (gut fractional tissue volume) = 0.0171 l/kg; FVki (kidney fractional tissue volume) = 0.0044 l/kg; FVli (liver fractional tissue volume) = 0.021 l/kg; FVlu (lung fractional tissue volume) = 0.0076 l/kg
FVsp (spleen fractional tissue volume) = 0.0026 l/kg; FVpa (pancreas fractional tissue volume) = 0.01 l/kg; FVve (venous fractional tissue volume) = 0.0514 l/kg; FVar (arterial fractional tissue volume) = 0.0257 l/kg; FVpo (portal fractional tissue volume) = 0.001 l/kg; FVhv (hepatic venous fractional tissue volume) = 0.001 l/kg; FQgu (gut fractional tissue blood flow) = 0.146; FQki (kidney fractional tissue blood flow) = 0.19; FQh (hepatic (venous side) fractional tissue blood flow) = 0.215; FQlu (lung fractional tissue blood flow) = 1; FQsp (spleen fractional tissue blood flow) = 0.017; FQpa (pancreas fractional tissue blood flow) = 0.017
conversion_min_per_day (Conversion factor min to hours) = 1440 min/day; DEXCYP3A4_Vmax (Vmax CYP3A4 DEX) = 1e-05 mmole/min/liter; DEXCYP3A4_Km_dex (Km CYP3A4 DEX) = 286 mmole/liter; Mr_dex (Molecular weight dex [g/mole]) = 271.404 g/mole; fup_dex (fraction unbound in plasma dex) = 1; BP_dex (blood to plasma ratio dex) = 1; IVDOSE_dex (IV bolus dose dex [mg]) = 0 mg; ti_dex (injection time dex [s]) = 10 second; Ri_dex (Ri [mg/min] rate of infusion dex) = 0 mg/min; cum_dose_dex (Cumulative dose due to infusion dex) = 0 mg; PODOSE_dex (oral dose dex [mg]) = 0 mg; GUTDOSE_dex (dose dissolved in gut dex [mg]) = 0 mg
Ka_dis_dex (Ka_dis [1/hr] dissolution dex) = 0.160126 1/hr; Ka_abs_dex (Ka_abs [1/hr] absorption dex) = 46.9867 1/hr; F_dex (fraction absorbed dex) = 0.55; Mr_dor (Molecular weight dor [g/mole]) = 257.371 g/mole; fup_dor (fraction unbound in plasma dor) = 1; BP_dor (blood to plasma ratio dor) = 1